Target: IRF8
Organism: Homo sapiens
Identifier: Q02556
Protein name: Interferon regulatory factor 8

Regulation collected from pathway and interaction resources:
1. SPI1 (Transcription factor PU.1) activates IRF8 [BioGRID, HINT, HPRD, InnateDB, SIGNOR, SPIKE; PMID 17200120, 10570299, 11483597, 9593745, 10734131, 17386941]
2. IRF1 (Interferon regulatory factor 1) activates IRF8 [BioGRID, HINT, HPRD, InnateDB, Lit-BM-17, SIGNOR; PMID 7768900, 9742224, 10570299, 11483597]
3. TRIM21 (E3 ubiquitin-protein ligase TRIM21) inhibits IRF8 [HINT, SIGNOR; PMID 17579016, 22096565, 28592884]
4. PTPN11 (Tyrosine-protein phosphatase non-receptor type 11) inhibits IRF8 [InnateDB, SIGNOR; PMID 16914719, 27769062]
5. NCBP1 (Nuclear cap-binding protein subunit 1) activates IRF8 [SIGNOR; PMID 11483597]
6. STAT1 (Signal transducer and activator of transcription 1-alpha/beta) activates IRF8 [SPIKE; PMID 19161415]
7. Signalling regulators without a cited paper, each activates IRF8: TGFB1 [Wang]
8. Signalling regulators without a cited paper, each inhibits IRF8: WT1 [Wang]
9. STAT1 (Signal transducer and activator of transcription 1-alpha/beta) induces transcription of IRF8 [ENCODE-distal, ExTRI, HOCOMOCO, NTNU.Curated, PAZAR, TRRUST, DoRothEA confidence A; PMID 10092656, 16918696, 19074829]
10. FOXP3 (Forkhead box protein P3) regulates transcription of IRF8 [HTRIdb; PMID 20554955]
11. GATA1 (Erythroid transcription factor) induces transcription of IRF8 [ExTRI, NTNU.Curated; PMID 20405120]
12. MBD1 (Methyl-CpG-binding domain protein 1) represses transcription of IRF8 [ExTRI, TRRUST, DoRothEA confidence D; PMID 19074829]
13. MED1 (Mediator of RNA polymerase II transcription subunit 1) induces transcription of IRF8 [GOA; PMID 17827210]
14. STAT6 (Signal transducer and activator of transcription 6) regulates transcription of IRF8 [PAZAR; PMID 21828071]
15. WT1 (Wilms tumor protein) represses transcription of IRF8 [ExTRI, TRRUST, DoRothEA confidence D; PMID 20237505]
16. Transcription factors without a cited paper, each induces transcription of IRF8: MED14 [KEGG-MEDICUS]; NFKB1 [TFactS]
17. Binding partners, no direction known: COPS2 [HINT, HPRD, InnateDB, Lit-BM-17; PMID 10991940, 21903422]; IRF2 [HPRD, InnateDB; PMID 7768900]; ZBTB17 [HPRD, InnateDB, Wang; PMID 12904288]

Intercellular roles and location: intracellular, intracellular intercellular related